CST improves insulin sensitivity by suppressing ER stress
Catestatin improves insulin sensitivity by attenuating endoplasmic reticulum stress: In vivo and in silico validation. Abhijit Dasgupta, et al. Comput Struct Biotechnol J. 2020;18:464-481. PMC7063178, F1

CST improves insulin sensitivity by suppressing ER stress. Black arrows indicate flow of the pathway, Red arrows indicate increase and Green arrows indicate decrease. In silico modelling will integrate these signaling features and predict an outcome. Here, ‘X’ indicates inhibition. (For interpretation of the references to colour in this figure legend, the reader is referred to the web version of this article.)

Possible Homo sapiens genes, matched automatically to the figure's text: CD36, EIF2AK3, ATF6, DDIT3
